Transport, Outer Membrane in Escherichia coli BL21(DE3)
Subsystem of iB21_1397, a genome-scale metabolic model of Escherichia coli BL21(DE3). It holds 47 reactions and 25 genes.

1. Aerobactin secretion (to extracellular)
   Aerobactin minus Fe3 [periplasm] + H+ [periplasm] → Aerobactin minus Fe3 [extracellular space] + H+ [cytosol]

2. Aerobactin transport via ton system (extracellular)
   Aerobactin [extracellular space] + H+ [periplasm] → Aerobactin [periplasm] + H+ [cytosol]

3. Guanine transport via diffusion (extracellular to periplasm)
   Guanine [extracellular space] ⇌ Guanine [periplasm]
   Genes: tsx [B21_00363]

4. Hexadecanoate transport via facilitated irreversible diffusion (extracellular to periplasm)
   Hexadecanoate (n-C16:0) [extracellular space] → Hexadecanoate (n-C16:0) [periplasm]
   Genes: fadL [B21_02229]

5. Hexadecenoate transport via facilitated irreversible diffusion (extracellular to periplasm)
   Hexadecenoate (n-C16:1) [extracellular space] → Hexadecenoate (n-C16:1) [periplasm]
   Genes: fadL [B21_02229]

6. 1,4-alpha-D-glucan transport via diffusion (extracellular to periplasm) irreversible, EC 2.4.1.161
   1,4-alpha-D-glucan [extracellular space] → 1,4-alpha-D-glucan [periplasm]
   Genes: lamB [B21_03868]

7. N-acetylneuraminate transport via diffusion (extracellular to periplasm)
   N-Acetylneuraminate [extracellular space] ⇌ N-Acetylneuraminate [periplasm]
   Genes: nanC [B21_04140] or ompF [B21_00940] or ompC

8. Chloramphenicol transport via TolC system
   Chloramphenicol [periplasm] + H+ [periplasm] → Chloramphenicol [extracellular space] + H+ [cytosol]
   Genes: acrA [B21_00419] and acrD [B21_02323] and tolC [B21_02857]

9. Copper transport out via proton antiport
   Cu+ [cytosol] + H+ [extracellular space] → Cu+ [extracellular space] + H+ [cytosol]
   Genes: cusC [B21_00522] and cusF [B21_00523] and cusB [B21_00524] and cusA [B21_00525]

10. Coprogen transport via ton system (extracellular)
   Coprogen [extracellular space] + H+ [periplasm] → Coprogen [periplasm] + H+ [cytosol]
   Genes: fhuE [B21_01106] and (tonB [B21_01236] and exbD [B21_02829] and exbB [B21_02830])

11. Adenosine transport via diffusion (extracellular to periplasm)
   Adenosine [extracellular space] ⇌ Adenosine [periplasm]
   Genes: tsx [B21_00363]

12. Deoxyadenosine transport via diffusion (extracellular to periplasm)
   Deoxyadenosine [extracellular space] ⇌ Deoxyadenosine [periplasm]
   Genes: tsx [B21_00363]

13. Deoxycytidine transport via diffusion (extracellular to periplasm)
   Deoxycytidine [extracellular space] ⇌ Deoxycytidine [periplasm]
   Genes: tsx [B21_00363]

14. Fatty acid (dodecanoate) transport via facilitated irreversible diffusion (extracellular to periplasm)
   Dodecanoate (n-C12:0) [extracellular space] → Dodecanoate (n-C12:0) [periplasm]
   Genes: fadL [B21_02229]

15. Doxorubicin transport via TolC system
   Doxorubicin [periplasm] + H+ [periplasm] → Doxorubicin [extracellular space] + H+ [cytosol]
   Genes: acrA [B21_00419] and acrD [B21_02323] and tolC [B21_02857]

16. Deoxyuridine transport via diffusion (extracellular to periplasm)
   Deoxyuridine [extracellular space] ⇌ Deoxyuridine [periplasm]
   Genes: tsx [B21_00363]

17. Ferric-dicitrate transport via ton system (extracellular)
   Fe(III)dicitrate [extracellular space] + H+ [periplasm] → Fe(III)dicitrate [periplasm] + H+ [cytosol]
   Genes: fecA [B21_04120] and (tonB [B21_01236] and exbD [B21_02829] and exbB [B21_02830])

18. Ferric 2,3-dihydroxybenzoylserine transport via ton system (extracellular)
   Ferric 2,3-dihydroxybenzoylserine [extracellular space] + H+ [periplasm] → Ferric 2,3-dihydroxybenzoylserine [periplasm] + H+ [cytosol]
   Genes: (fiu [B21_00789] and (tonB [B21_01236] and exbD [B21_02829] and exbB [B21_02830])) or (cirA [B21_02043] and (tonB [B21_01236] and exbD [B21_02829] and exbB [B21_02830]))

19. Fe(III)hydroxamine transport via ton system (extracellular)
   Fe(III)hydroxamate [extracellular space] + H+ [periplasm] → Fe(III)hydroxamate [periplasm] + H+ [cytosol]
   Genes: fhuA [B21_00148] and (tonB [B21_01236] and exbD [B21_02829] and exbB [B21_02830])

20. Ferrichrome transport via ton system (extracellular)
   Ferrichrome [extracellular space] + H+ [periplasm] → Ferrichrome [periplasm] + H+ [cytosol]
   Genes: fhuA [B21_00148] and (tonB [B21_01236] and exbD [B21_02829] and exbB [B21_02830])

21. Fusidic acid transport via TolC system
   Fusidic acid [periplasm] + H+ [periplasm] → Fusidic acid [extracellular space] + H+ [cytosol]
   Genes: acrA [B21_00419] and acrD [B21_02323] and tolC [B21_02857]

22. Fe-enterobactin transport via ton system (extracellular)
   Fe-enterobactin [extracellular space] + H+ [periplasm] → Fe-enterobactin [periplasm] + H+ [cytosol]
   Genes: fepA [B21_00539] and (tonB [B21_01236] and exbD [B21_02829] and exbB [B21_02830])

23. Ferroxamine transport via ton system (extracellular)
   Generic ferrioxamine-Fe-III [extracellular space] + H+ [periplasm] → Generic ferrioxamine-Fe-III [periplasm] + H+ [cytosol]
   Genes: fhuA [B21_00148] and (tonB [B21_01236] and exbD [B21_02829] and exbB [B21_02830])

24. Glucose transport via diffusion (extracellular to periplasm)
   D-Glucose [extracellular space] → D-Glucose [periplasm]
   Genes: lamB [B21_03868]

25. Inosine transport via diffusion (extracellular to periplasm)
   Inosine [extracellular space] ⇌ Inosine [periplasm]
   Genes: tsx [B21_00363]

26. Maltohexaose transport via diffusion (extracellular to periplasm) irreversible
   Maltohexaose [extracellular space] → Maltohexaose [periplasm]
   Genes: lamB [B21_03868]

27. MaltopentaoseMaltotriose transport via diffusion (extracellular to periplasm) irreversible
   Maltopentaose [extracellular space] → Maltopentaose [periplasm]
   Genes: lamB [B21_03868]

28. Maltotriose transport via diffusion (extracellular to periplasm) irreversible
   Maltotriose [extracellular space] → Maltotriose [periplasm]
   Genes: lamB [B21_03868]

29. MaltotetraoseMaltotriose transport via diffusion (extracellular to periplasm) irreversible
   Maltotetraose [extracellular space] → Maltotetraose [periplasm]
   Genes: lamB [B21_03868]

30. MaltoseMaltotriose transport via diffusion (extracellular to periplasm) irreversible
   Maltose [extracellular space] → Maltose [periplasm]
   Genes: lamB [B21_03868]

31. Minocycline transport via TolC system
   H+ [periplasm] + Minocycline [periplasm] → H+ [cytosol] + Minocycline [extracellular space]
   Genes: acrA [B21_00419] and acrD [B21_02323] and tolC [B21_02857]

32. Myo-inositol phosphate transport via diffusion (extracellular to periplasm)
   Myo-Inositol hexakisphosphate [extracellular space] → Myo-Inositol hexakisphosphate [periplasm]

33. Octadecanoate transport via facilitated irreversible diffusion (extracellular to periplasm)
   Octadecanoate (n-C18:0) [extracellular space] → Octadecanoate (n-C18:0) [periplasm]
   Genes: fadL [B21_02229]

34. Octadecenoate (n-C18:1) transport via facilitated irreversible diffusion (extracellular to periplasm)
   Octadecenoate (n-C18:1) [extracellular space] → Octadecenoate (n-C18:1) [periplasm]
   Genes: fadL [B21_02229]

35. Protoheme transport irreversible out via diffusion (periplasm to extracellular)
   Protoheme [periplasm] → Protoheme [extracellular space]

36. Tetradecanoate transport via facilitated irreversible diffusion (extracellular to periplasm)
   Tetradecanoate (n-C14:0) [extracellular space] → Tetradecanoate (n-C14:0) [periplasm]
   Genes: fadL [B21_02229]

37. Tetradecenoate transport via facilitated irreversible diffusion (extracellular to periplasm)
   Tetradecenoate (n-C14:1) [extracellular space] → Tetradecenoate (n-C14:1) [periplasm]
   Genes: fadL [B21_02229]

38. Tetracycline transport via TolC system
   H+ [periplasm] + Tetracycline [periplasm] → H+ [cytosol] + Tetracycline [extracellular space]
   Genes: acrA [B21_00419] and acrD [B21_02323] and tolC [B21_02857]

39. Uridine transport via diffusion (extracellular to periplasm)
   Uridine [extracellular space] ⇌ Uridine [periplasm]
   Genes: tsx [B21_00363]

40. 4-hydroxyphenylacetate transport via diffusion (extracellular to periplasm)
   4-Hydroxyphenylacetate [extracellular space] ⇌ 4-Hydroxyphenylacetate [periplasm]
   Genes: phoE [B21_00241] or ompF [B21_00940] or ompN [B21_01360] or ompC

41. Cobinamide transport via ton system (extermal)
   Cobinamide [extracellular space] + H+ [periplasm] → Cobinamide [periplasm] + H+ [cytosol]
   Genes: btuB [B21_03800] and (tonB [B21_01236] and exbD [B21_02829] and exbB [B21_02830])

42. Cob(1)alamin transport via ton system (extermal)
   Cob(I)alamin [extracellular space] + H+ [periplasm] → Cob(I)alamin [periplasm] + H+ [cytosol]
   Genes: btuB [B21_03800] and (tonB [B21_01236] and exbD [B21_02829] and exbB [B21_02830])

43. Adenosylcobalimin transport via ton system (extermal)
   Adenosylcobalamin [extracellular space] + H+ [periplasm] → Adenosylcobalamin [periplasm] + H+ [cytosol]
   Genes: btuB [B21_03800] and (tonB [B21_01236] and exbD [B21_02829] and exbB [B21_02830])

44. Novobiocin transport via diffusion (extracellular to periplasm)
   Novobiocin [extracellular space] ⇌ Novobiocin [periplasm]
   Genes: none (spontaneous)

45. Novobiocin transport via TolC system
   H+ [periplasm] + Novobiocin [periplasm] → H+ [cytosol] + Novobiocin [extracellular space]
   Genes: acrA [B21_00419] and acrD [B21_02323] and tolC [B21_02857]

46. Rifampin transport via diffusion (extracellular to periplasm)
   Rifampin [extracellular space] ⇌ Rifampin [periplasm]
   Genes: none (spontaneous)

47. Rifampin transport via TolC system
   H+ [periplasm] + Rifampin [periplasm] → H+ [cytosol] + Rifampin [extracellular space]
   Genes: acrA [B21_00419] and acrD [B21_02323] and tolC [B21_02857]